EC 3.4.22.B80: MERS coronavirus papain-like protease (BRENDA) (part 3 of 5)

Ki:
- 0.0006 mM for (R)-5-amino-2-methyl-N-[1-(naphth-1-yl)ethyl]benzamide (pH 7.5, 25°C); Severe acute respiratory syndrome coronavirus 2 [Welker 2021]
- 0.0012 mM for (R)-4-amino-2-methyl-N-[1-(naphth-1-yl)ethyl]benzamide (pH 7.5, 25°C); Severe acute respiratory syndrome coronavirus 2 [Welker 2021]
- 0.0016 mM for (R)-tert-butyl(3-methyl-4-((1-(naphth-1-yl)ethyl)carbamoyl)phenyl)carbamate (pH 7.5, 25°C); Severe acute respiratory syndrome coronavirus 2 [Welker 2021]
- 0.0023 mM for 2-methyl-N-[(1R)-naphth-1-ylethyl]benzamide (pH 7.5, 25°C); Severe acute respiratory syndrome coronavirus 2 [Welker 2021]
- 0.004 mM for (R)-5-(dimethylamino)-2-methyl-N-[1-(naphth-1-yl)ethyl]benzamide (pH 7.5, 25°C); Severe acute respiratory syndrome coronavirus 2 [Welker 2021]
- 0.004 mM for 2-methyl-5-(methylsulfamoyl)-N-[(1R)-1-naphth-1-ylethyl]benzamide (pH 7.5, 25°C); Severe acute respiratory syndrome coronavirus 2 [Welker 2021]
- 0.004 mM for Disulfiram (pH 6.5, 30°C, wild-type enzyme, determined in accordance with competitive inhibition); Severe acute respiratory syndrome-related coronavirus [Lin 2018]
- 0.0046 mM for (R)-tert-butyl(4-methyl-3-((1-(naphth-1-yl)ethyl)carbamoyl)phenyl)carbamate (pH 7.5, 25°C); Severe acute respiratory syndrome coronavirus 2 [Welker 2021]
- 0.0048 mM for 2-methyl-4-[(methylsulfonyl)amino]-N-[(1R)-1-naphth-1-ylethyl]benzamide (pH 7.5, 25°C); Severe acute respiratory syndrome coronavirus 2 [Welker 2021]
- 0.0056 mM for 7H-furo[3,2-g][1]benzopyran-7-one (DeISGylation activity, pH 6.8, 37°C); Severe acute respiratory syndrome-related coronavirus [Park 2016]
- 0.0065 mM for 2-chloro-N-[(1R)-1-naphth-1-ylethyl]benzamide (pH 7.5, 25°C); Severe acute respiratory syndrome coronavirus 2 [Welker 2021]
- 0.0078 mM for hinokiflavone (pH 8, 37°C); Severe acute respiratory syndrome coronavirus 2 [Li 2021]
- 0.0078 mM for hinokiflavone (pH 8.0, 37°C); Severe acute respiratory syndrome coronavirus 2 [Li 2021]
- 0.009 mM for 2-fluoro-N-[(1R)-1-naphth-1-ylethyl]benzamide (pH 7.5, 25°C); Severe acute respiratory syndrome coronavirus 2 [Welker 2021]
- 0.0091 mM for amentoflavone (pH 8, 37°C); Severe acute respiratory syndrome coronavirus 2 [Li 2021]
- 0.0091 mM for amentoflavone (pH 8.0, 37°C); Severe acute respiratory syndrome coronavirus 2 [Li 2021]
- 0.011 mM for 2-bromo-N-[(1R)-1-naphth-1-ylethyl]benzamide (pH 7.5, 25°C); Severe acute respiratory syndrome coronavirus 2 [Welker 2021]
- 0.0121 mM for 4,9-dimethoxy-7H-furo[3,2-g][1]benzopyran-7-one (DeISGylation activity, pH 6.8, 37°C); Severe acute respiratory syndrome-related coronavirus [Park 2016]
- 0.013 mM for 4,9-dimethoxy-7H-furo[3,2-g][1]benzopyran-7-one (deubiquitination activity, pH 6.8, 37°C); Severe acute respiratory syndrome-related coronavirus [Park 2016]
- 0.014 mM for 3-methyl-N-[(1R)-1-naphth-1-ylethyl]thiophene-2-carboxamide (pH 7.5, 25°C); Severe acute respiratory syndrome coronavirus 2 [Welker 2021]
- 0.0143 mM for cryptomerin (pH 8, 37°C); Severe acute respiratory syndrome coronavirus 2 [Li 2021]
- 0.0143 mM for cryptomerin B (pH 8.0, 37°C); Severe acute respiratory syndrome coronavirus 2 [Li 2021]
- 0.0177 mM for ginkgetin (pH 8, 37°C); Severe acute respiratory syndrome coronavirus 2 [Li 2021]
- 0.0177 mM for ginkgetin (pH 8.0, 37°C); Severe acute respiratory syndrome coronavirus 2 [Li 2021]
- 0.018 mM for 7H-furo[3,2-g][1]benzopyran-7-one (deubiquitination activity, pH 6.8, 37°C); Severe acute respiratory syndrome-related coronavirus [Park 2016]
- 0.018 mM for N-[(1R)-1-naphth-1-ylethyl]-2-(trifluormethyl)benzamide (pH 7.5, 25°C); Severe acute respiratory syndrome coronavirus 2 [Welker 2021]
- 0.0188 mM for 4-methoxy-7H-furo[3,2-g][1]benzopyran-7-one (DeISGylation activity, pH 6.8, 37°C); Severe acute respiratory syndrome-related coronavirus [Park 2016]
- 0.0193 mM for 4'-O-methylochnaflavone (pH 8, 37°C); Severe acute respiratory syndrome coronavirus 2 [Li 2021]
- 0.0197 mM for 4'-O-methylochnaflavone (pH 8.0, 37°C); Severe acute respiratory syndrome coronavirus 2 [Li 2021]
- 0.0201 mM for Disulfiram (pH 6.5, 30°C); Middle East respiratory syndrome-related coronavirus [Lin 2018]
- 0.0236 mM for sciadopitysin (pH 8, 37°C); Severe acute respiratory syndrome coronavirus 2 [Li 2021]
- 0.0236 mM for sciadopitysin (pH 8.0, 37°C); Severe acute respiratory syndrome coronavirus 2 [Li 2021]
- 0.025 mM for 2-iodo-N-[(1R)-1-naphth-1-ylethyl]benzamide (pH 7.5, 25°C); Severe acute respiratory syndrome coronavirus 2 [Welker 2021]
- 0.0265 mM for isoginkgetin (pH 8, 37°C); Severe acute respiratory syndrome coronavirus 2 [Li 2021]
- 0.0265 mM for isoginkgetin (pH 8.0, 37°C); Severe acute respiratory syndrome coronavirus 2 [Li 2021]
- 0.0307 mM for morelloflavone (pH 8, 37°C); Severe acute respiratory syndrome coronavirus 2 [Li 2021]
- 0.0307 mM for morelloflavone (pH 8.0, 37°C); Severe acute respiratory syndrome coronavirus 2 [Li 2021]
- 0.0331 mM for 9-methoxy-7H-furo[3,2-g][1]benzopyran-7-one (DeISGylation activity, pH 6.8, 37°C); Severe acute respiratory syndrome-related coronavirus [Park 2016]
- 0.0365 mM for podocarpusflavone (pH 8, 37°C); Severe acute respiratory syndrome coronavirus 2 [Li 2021]
- 0.0365 mM for podocarpusflavone A (pH 8.0, 37°C); Severe acute respiratory syndrome coronavirus 2 [Li 2021]
- 0.0538 mM for 9-methoxy-7H-furo[3,2-g][1]benzopyran-7-one (deubiquitination activity, pH 6.8, 37°C); Severe acute respiratory syndrome-related coronavirus [Park 2016]
- 0.062 mM for N-[(1R)-1-naphth-1-ylethyl]benzamide (pH 7.5, 25°C); Severe acute respiratory syndrome coronavirus 2 [Welker 2021]
- 0.0733 mM for 4-methoxy-7H-furo[3,2-g][1]benzopyran-7-one (deubiquitination activity, pH 6.8, 37°C); Severe acute respiratory syndrome-related coronavirus [Park 2016]

IC50:
- 0.00015 mM for (R)-N-(3-fluorobenzyl)-1-(1-(naphthalen-1-yl)ethyl)-piperidine-4-carboxamide (pH 7.5, 25°C); severe acute respiratory syndrome coronavirus [Baez-Santos 2014]
- 0.00032 mM for 1-[(R)-1-(1-naphthyl)ethyl]-4-[3,4-(methylenedioxy)benzylamino]carbonylpiperidine (pH 7.5, temperature not specified in the publication); severe acute respiratory syndrome coronavirus [Ghosh 2010]
- 0.00034 mM for 1-[(R)-1-(1-naphthyl)ethyl]-4-(3-methoxybenzylamino)carbonylpiperidine (pH 7.5, temperature not specified in the publication); severe acute respiratory syndrome coronavirus [Ghosh 2010]
- 0.00034 mM for 1-[(R)-1-(1-naphthyl)ethyl]-4-(4-methoxybenzylamino)carbonylpiperidine (pH 7.5, temperature not specified in the publication); severe acute respiratory syndrome coronavirus [Ghosh 2010]
- 0.00035 mM for (R)-N-((2-methoxypyridin-4-yl)methyl)-1-(1-(naphthalen-1-yl)ethyl)piperidine-4-carboxamide (pH 7.5, 25°C); severe acute respiratory syndrome coronavirus [Baez-Santos 2014]
- 0.00039 mM for (R)-N-(3-acetamidobenzyl)-1-(1-(naphthalen-1-yl)ethyl)-piperidine-4-carboxamide (pH 7.5, 25°C); severe acute respiratory syndrome coronavirus [Baez-Santos 2014]
- 0.00044 mM for N-[3-fluoro-5-[(1E)-3-[1-[(1R)-1-(naphthalen-1-yl)ethyl]piperidin-4-y]]-3-oxoprop-1-en-1-yl]phenyl}-4-methylpiperazine-1-carboxamide (20 mM Tris-HCl, 100 mM NaCl, 5 mM 2-hydroxy-1-ethanethiol, pH 7.8, 22°C, synthetic substrate 7-hydroxy-4-methylcoumarin-3-acetyl-RLRGG-NH(CH2)4NH-DABCYL); Severe acute respiratory syndrome coronavirus 2 [Shan 2021]
- 0.00046 mM for 5-(aminomethyl)-2-methyl-N-[(1R)-1-(naphthalen-1-yl)ethyl]benzamide (pH 7.5, temperature not specified in the publication); severe acute respiratory syndrome coronavirus [Ghosh 2009]
- 0.00047 mM for (R)-N-(4-ethylbenzyl)-1-(1-(naphthalen-1-yl)ethyl)-piperidine-4-carboxamide (pH 7.5, 25°C); severe acute respiratory syndrome coronavirus [Baez-Santos 2014]
- 0.00049 mM for (R)-N-(4-fluorobenzyl)-1-(1-(naphthalen-1-yl)ethyl)-piperidine-4-carboxamide (pH 7.5, 25°C); severe acute respiratory syndrome coronavirus [Baez-Santos 2014]
- 0.00056 mM for 1-[(S)-1-(1-naphthyl)ethyl]-4-[3,4-(methylenedioxy)benzylamino]carbonylpiperidine (pH 7.5, temperature not specified in the publication); severe acute respiratory syndrome coronavirus [Ghosh 2010]
- 0.00056 mM for 2-phenylbenzo[f][1,3]benzoxazole-4,9-dione (pH 8.5, 37°C); Severe acute respiratory syndrome coronavirus 2 [Cho 2021]
- 0.00056 mM for 5-acetamido-2-methyl-N-[(1R)-1-(naphthalen-1-yl)ethyl]benzamide (pH 7.5, temperature not specified in the publication); severe acute respiratory syndrome coronavirus [Ghosh 2009]
- 0.0006 mM for (R)-N-(4-(methylcarbamoyl)benzyl)-1-(1-(naphthalen-1-yl)-ethyl)piperidine-4-carboxamide (pH 7.5, 25°C); severe acute respiratory syndrome coronavirus [Baez-Santos 2014]
- 0.0006 mM for ethyl 5-[3-[(1R)-1-[5-[(azetidin-3-yl)amino]-2-methylbenzamido]ethyl]phenyl]thiophene-2-carboxylate (pH 7.3, 25°C); Severe acute respiratory syndrome coronavirus 2 [Tian 2022]
- 0.0006 mM for GRL0617 (pH not specified in the publication, temperature not specified in the publication); severe acute respiratory syndrome coronavirus [Ratia 2008]
- 0.00063 mM for (R)-N-(3-(methylcarbamoyl)benzyl)-1-(1-(naphthalen-1-yl)-ethyl)piperidine-4-carboxamide (pH 7.5, 25°C); severe acute respiratory syndrome coronavirus [Baez-Santos 2014]
- 0.0008 mM for 2-methyl-N-[(1R)-1-(naphthalen-1-yl)ethyl]-5-[[1-(trifluoromethyl)piperidin-4-yl]amino]benzamide (pH 7.3, 25°C); Severe acute respiratory syndrome coronavirus 2 [Tian 2022]
- 0.0008 mM for N-([3-[(N,N-dimethylglycyl)amino]-5-fluorophenyl]methyl)-1-[(1R)-1-(naphthalen-1-yl)ethyl]piperidine-4-carboxamide (22 mM Tris-HCl, 100 mM NaCl, 5 mM 2-hydroxy-1-ethanethiol, pH 7.8, 22°C, synthetic substrate 7-hydroxy-4-methylcoumarin-3-acetyl-RLRGG-NH(CH2)4NH-DABCYL); Severe acute respiratory syndrome coronavirus 2 [Shan 2021]
- 0.00082 mM for 4-methyl-N-[3-[([1-[(1R)-1-(naphthalen-1-yl)ethyl]piperidine-4-carbonyl]amino)methyl]phenyl]piperazine-1-carboxamide (21 mM Tris-HCl, 100 mM NaCl, 5 mM 2-hydroxy-1-ethanethiol, pH 7.8, 22°C, synthetic substrate 7-hydroxy-4-methylcoumarin-3-acetyl-RLRGG-NH(CH2)4NH-DABCYL); Severe acute respiratory syndrome coronavirus 2 [Shan 2021]
- 0.0011 mM for (2E)-1-[3-[(2E)-3,7-dimethylocta-2,6-dien-1-yl]-2-hydroxy-4-methoxyphenyl]-3-(4-hydroxyphenyl)prop-2-en-1-one (DeISGylation activity, pH 6.8, 37°C); Severe acute respiratory syndrome-related coronavirus [Park 2016]
- 0.0012 mM for (2E)-1-[3-(2-hydroperoxy-3-methylbut-3-en-1-yl)-2-hydroxy-4-methoxyphenyl]-3-(4-hydroxyphenyl)prop-2-en-1-one (substrate: LRLRGG 7-amido-4-methylcoumarin, pH 6.8, 37°C); Severe acute respiratory syndrome-related coronavirus [Park 2016]
- 0.00121 mM for 1-[(R)-1-(1-naphthyl)ethyl]-4-(2-methoxybenzylamino)carbonylpiperidine (pH 7.5, temperature not specified in the publication); severe acute respiratory syndrome coronavirus [Ghosh 2010]
- 0.0013 mM for 2-methyl-5-[(methylamino)methyl]-N-[(1R)-1-(naphthalen-1-yl)ethyl]benzamide (pH 7.5, temperature not specified in the publication); severe acute respiratory syndrome coronavirus [Ghosh 2009]
- 0.00137 mM for 5-amino-2-methyl-N-[(1R)-1-naphthalen-1-ylethyl]benzamide (pH 8.5, 37°C); Severe acute respiratory syndrome coronavirus 2 [Cho 2021]
- 0.00139 mM for GRL0617 (pH 7.5, temperature not specified in the publication, without Triton X-100); Severe acute respiratory syndrome coronavirus 2 [Zhao 2021]
- 0.0014 mM for 5-iodo-2-methyl-N-[(1R)-1-(naphthalen-1-yl)ethyl]benzamide (pH 7.5, temperature not specified in the publication); severe acute respiratory syndrome coronavirus [Ghosh 2009]
- 0.00153 mM for tanshinone (pH 7.5, temperature not specified in the publication, 0.01% (v/v) Triton X-100); Severe acute respiratory syndrome coronavirus 2 [Zhao 2021]
- 0.00165 mM for tanshinone IIA sulfonate sodium (pH 7.5, 25°C, directly interact with the enzyme); Severe acute respiratory syndrome coronavirus 2 [Xu 2021]
- 0.00166 mM for GRL0617 (pH 7.5, temperature not specified in the publication, 0.01% (v/v) Triton X-100); Severe acute respiratory syndrome coronavirus 2 [Zhao 2021]
- 0.00183 mM for YM155 (pH 7.5, temperature not specified in the publication, 0.01% (v/v) Triton X-100); Severe acute respiratory syndrome coronavirus 2 [Zhao 2021]
- 0.0021 mM for N-[(1R)-1-(1-benzothiophen-3-yl)ethyl]-2-methyl-5-[(oxetan-3-yl)amino]benzamide (pH 7.3, 25°C); Severe acute respiratory syndrome coronavirus 2 [Tian 2022]
- 0.00221 mM for tanshinone (pH 7.5, temperature not specified in the publication, without Triton X-100); Severe acute respiratory syndrome coronavirus 2 [Zhao 2021]
- 0.0023 mM for 2-methyl-N-[(1R)-1-(naphthalen-1-yl)ethyl]benzamide (pH 7.5, temperature not specified in the publication); severe acute respiratory syndrome coronavirus [Ghosh 2009]
- 0.0023 mM for 2-methyl-N-[(1R)-1-(naphthalen-1-yl)ethyl]benzamide (pH not specified in the publication, temperature not specified in the publication); severe acute respiratory syndrome coronavirus [Ratia 2008]
- 0.0023 mM for 5-amino-2-methyl-N-[(1R)-1-naphthalen-1-ylethyl]benzamide (pH 7.3, 25°C); Severe acute respiratory syndrome coronavirus 2 [Osipiuk 2021]
- 0.0024 mM for 5-amino-2-methyl-N-[(R)-1-(1-naphthyl)ethyl]benzamide (pH 7.4, 37°C); Severe acute respiratory syndrome coronavirus 2 [Freitas 2020]
- 0.0024 mM for N-[(1R)-1-(9H-carbazol-3-yl)ethyl]-2-methyl-5-[(piperidin-4-yl)amino]benzamide (pH 7.3, 25°C); Severe acute respiratory syndrome coronavirus 2 [Tian 2022]
- 0.00247 mM for YM155 (pH 7.5, temperature not specified in the publication, without Triton X-100); Severe acute respiratory syndrome coronavirus 2 [Zhao 2021]
- 0.0026 mM for (2E)-1-[3-(2-hydroperoxy-3-methylbut-3-en-1-yl)-2-hydroxy-4-methoxyphenyl]-3-(4-hydroxyphenyl)prop-2-en-1-one (deubiquitination activity, pH 6.8, 37°C); Severe acute respiratory syndrome-related coronavirus [Park 2016]
- 0.0026 mM for 5-acetamido-2-methyl-N-[(1R)-1-(naphthalen-1-yl)ethyl]benzamide (pH not specified in the publication, temperature not specified in the publication); severe acute respiratory syndrome coronavirus [Ratia 2008]
- 0.00264 mM for 5-amino-2-methyl-N-[(1R)-1-(naphthalen-1-yl)ethyl]benzamide (pH 7.5, temperature not specified in the publication); severe acute respiratory syndrome coronavirus [Ghosh 2009]
- 0.0027 mM for 5-amino-2-(methoxymethyl)-N-[(1R)-1-(naphthalen-1-yl)ethyl]benzamide (pH 7.5, temperature not specified in the publication); severe acute respiratory syndrome coronavirus [Ghosh 2009]
- 0.00343 mM for 5-amino-2-methyl-N-[(1R)-1-(naphthalen-1-yl)ethyl]benzamide pepide conjugate EC-C (pH 7.4, 37°C); severe acute respiratory syndrome coronavirus [Liu 2022]
- 0.0044 mM for Disulfiram (pH 6.5, 30°C, with 0.015 mM 6-thioguanine and 0.15 mycophenolic acid, wild-type enzyme); Middle East respiratory syndrome-related coronavirus [Lin 2018]
- 0.0048 mM for 5-N-tert-butoxycarbonylmethylamino-2-methyl-N'-[(R)-1-(1-naphthyl)ethyl]benzamide (pH 7.5, temperature not specified in the publication); severe acute respiratory syndrome coronavirus [Ghosh 2009]
- 0.0049 mM for (2E)-1-[3-[(2E)-3,7-dimethylocta-2,6-dien-1-yl]-2-hydroxy-4-methoxyphenyl]-3-(4-hydroxyphenyl)prop-2-en-1-one (deubiquitination activity, pH 6.8, 37°C); Severe acute respiratory syndrome-related coronavirus [Park 2016]
- 0.005 mM for 5-(acetylamino)-2-methyl-N-[(1R)-1-(1-naphthanlenyl)ethyl]-benzamide (pH 7.4, 37°C); Severe acute respiratory syndrome coronavirus 2 [Freitas 2020]
- 0.0051 mM for 5-carbamylurea-2-methyl-N-[(1R)-1-naphthalen-1-ylethyl]benzamide (pH 7.3, 25°C); Severe acute respiratory syndrome coronavirus 2 [Osipiuk 2021]
- 0.0052 mM for (2E)-1-[3-(2-hydroperoxy-3-methylbut-3-en-1-yl)-2-hydroxy-4-methoxyphenyl]-3-(4-hydroxyphenyl)prop-2-en-1-one (DeISGylation activity, pH 6.8, 37°C); Severe acute respiratory syndrome-related coronavirus [Park 2016]
- 0.0052 mM for 5-cyano-2-methyl-N-[(1R)-1-(naphthalen-1-yl)ethyl]benzamide (pH 7.5, temperature not specified in the publication); severe acute respiratory syndrome coronavirus [Ghosh 2009]
- 0.0056 mM for (2E)-1-[3-[(2E)-3,7-dimethylocta-2,6-dien-1-yl]-2-hydroxy-4-methoxyphenyl]-3-(4-hydroxyphenyl)prop-2-en-1-one (substrate: LRLRGG 7-amido-4-methylcoumarin, pH 6.8, 37°C); Severe acute respiratory syndrome-related coronavirus [Park 2016]
- 0.00563 mM for cryptotanshinone (pH 7.5, temperature not specified in the publication, without Triton X-100); Severe acute respiratory syndrome coronavirus 2 [Zhao 2021]
- 0.0058 mM for 1-[(S)-1-(2-naphthyl)ethyl]-4-(3-methoxybenzylamino)carbonylpiperidine (pH 7.5, temperature not specified in the publication); severe acute respiratory syndrome coronavirus [Ghosh 2010]
- 0.00599 mM for cryptotanshinone (pH 7.5, temperature not specified in the publication, 0.01% (v/v) Triton X-100); Severe acute respiratory syndrome coronavirus 2 [Zhao 2021]
- 0.0061 mM for (2E)-1-[3-[(2E)-3,7-dimethylocta-2,6-dien-1-yl]-2,4-dihydroxyphenyl]-3-(4-hydroxyphenyl)prop-2-en-1-one (DeISGylation activity, pH 6.8, 37°C); Severe acute respiratory syndrome-related coronavirus [Park 2016]
- 0.0061 mM for N-[3-(diethylamino)propyl]-7-oxo-7H-dibenzo[de,g]quinoline-4-carboxamide (pH 8.5, 37°C); Severe acute respiratory syndrome coronavirus 2 [Cho 2021]
- 0.00642 mM for 4,5,6,7-tetrachloro-1H-indene-1,3(2H)-dione (pH 8.5, 37°C); Severe acute respiratory syndrome coronavirus 2 [Cho 2021]
- 0.007 mM for 5-(((4-nitrophenoxy)carbonyl)amino)-2-methyl-N-[(1R)-1-naphthalen-1-ylethyl]benzamide (pH 7.3, 25°C); Severe acute respiratory syndrome coronavirus 2 [Osipiuk 2021]
- 0.00724 mM for chloroxine (pH 7.5, 25°C, directly interact with the enzyme); Severe acute respiratory syndrome coronavirus 2 [Xu 2021]
- 0.0073 mM for 2-methyl-N-[(1R)-1-(naphthalen-1-yl)ethyl]-5-nitrobenzamide (pH not specified in the publication, temperature not specified in the publication); severe acute respiratory syndrome coronavirus [Ratia 2008]
- 0.0074 mM for 5-amino-2-methyl-N-[(1R)-1-(naphthalen-1-yl)ethyl]benzamide pepide conjugate EC-C (pH 7.4, 37°C); Severe acute respiratory syndrome coronavirus 2 [Liu 2022]
- 0.0079 mM for (2E)-1-[2,4-dihydroxy-3-[(2E)-6-hydroxy-3,7-dimethylocta-2,7-dien-1-yl]phenyl]-3-(4-hydroxyphenyl)prop-2-en-1-one (DeISGylation activity, pH 6.8, 37°C); Severe acute respiratory syndrome-related coronavirus [Park 2016]
- 0.00815 mM for 2-phenylbenzo[f][1,3]benzoxazole-4,9-dione (pH 8.5, 37°C); Severe acute respiratory syndrome coronavirus 2 [Cho 2021]
- 0.0082 mM for (2E)-1-[2-hydroxy-3-(2-hydroxy-3-methylbut-3-en-1-yl)-4-methoxyphenyl]-3-(4-hydroxyphenyl)prop-2-en-1-one (DeISGylation activity, pH 6.8, 37°C); Severe acute respiratory syndrome-related coronavirus [Park 2016]
- 0.00863 mM for 5-amino-2-methyl-N-[(1R)-1-(naphthalen-1-yl)ethyl]benzamide pepide conjugate EC-M (pH 7.4, 37°C); Severe acute respiratory syndrome coronavirus 2 [Liu 2022]
- 0.0087 mM for 2-methyl-N-[(1R)-1-(naphthalen-2-yl)ethyl]benzamide (pH not specified in the publication, temperature not specified in the publication); severe acute respiratory syndrome coronavirus [Ratia 2008]
- 0.0092 mM for (2E)-1-[2-hydroxy-4-methoxy-3-(3-methylbut-2-en-1-yl)phenyl]-3-(4-hydroxyphenyl)prop-2-en-1-one (DeISGylation activity, pH 6.8, 37°C); Severe acute respiratory syndrome-related coronavirus [Park 2016]
- 0.0095 mM for hinokiflavone (pH 8, 37°C); Severe acute respiratory syndrome coronavirus 2 [Li 2021]
- 0.0095 mM for hinokiflavone (pH 8.0, 37°C); Severe acute respiratory syndrome coronavirus 2 [Li 2021]
- 0.0102 mM for (2E)-1-[2-hydroxy-3-[(2E)-6-hydroxy-3,7-dimethylocta-2,7-dien-1-yl]-4-methoxyphenyl]-3-(4-hydroxyphenyl)prop-2-en-1-one (DeISGylation activity, pH 6.8, 37°C); Severe acute respiratory syndrome-related coronavirus [Park 2016]
- 0.0102 mM for (2E)-1-[3-[(2E)-3,7-dimethylocta-2,6-dien-1-yl]-2,4-dihydroxyphenyl]-3-(4-hydroxyphenyl)prop-2-en-1-one (deubiquitination activity, pH 6.8, 37°C); Severe acute respiratory syndrome-related coronavirus [Park 2016]
- 0.0109 mM for (2E)-1-[2,4-dihydroxy-3-(3-methylbut-2-en-1-yl)phenyl]-3-(4-hydroxyphenyl)prop-2-en-1-one (DeISGylation activity, pH 6.8, 37°C); Severe acute respiratory syndrome-related coronavirus [Park 2016]
- 0.0111 mM for 5-amino-2-methyl-N-[2-(naphthalen-1-yl)propan-2-yl]benzamide (pH 7.5, temperature not specified in the publication); severe acute respiratory syndrome coronavirus [Ghosh 2009]
- 0.0113 mM for (2E)-1-[3-[(2E)-6,6-dimethoxy-3-methylhex-2-en-1-yl]-2,4-dihydroxyphenyl]-3-(4-hydroxyphenyl)prop-2-en-1-one (DeISGylation activity, pH 6.8, 37°C); Severe acute respiratory syndrome-related coronavirus [Park 2016]
- 0.0117 mM for (2E)-1-[2,4-dihydroxy-3-[(2E)-6-hydroxy-3,7-dimethylocta-2,7-dien-1-yl]phenyl]-3-(4-hydroxyphenyl)prop-2-en-1-one (substrate: LRLRGG 7-amido-4-methylcoumarin, pH 6.8, 37°C); Severe acute respiratory syndrome-related coronavirus [Park 2016]
- 0.0117 mM for (2E)-1-[3-[(2E)-3,7-dimethylocta-2,6-dien-1-yl]-2,4-dihydroxyphenyl]-3-(4-hydroxyphenyl)prop-2-en-1-one (substrate: LRLRGG 7-amido-4-methylcoumarin, pH 6.8, 37°C); Severe acute respiratory syndrome-related coronavirus [Park 2016]
- 0.0121 mM for 2,6-dimethyl-N-[(1R)-1-(naphthalen-2-yl)ethyl]benzamide (pH 7.5, temperature not specified in the publication); severe acute respiratory syndrome coronavirus [Ghosh 2009]
- 0.0125 mM for (9E)-9-prop-2-enoxyiminoindeno[1,2-b]pyrazine-2,3-dicarbonitrile (pH 8.5, 37°C); Severe acute respiratory syndrome coronavirus 2 [Cho 2021]
- 0.0127 mM for 5-pentanoylamino-2-methyl-N-[(1R)-1-naphthalen-1-ylethyl]benzamide (pH 7.3, 25°C); Severe acute respiratory syndrome coronavirus 2 [Osipiuk 2021]
- 0.013 mM for (2E)-1-[2,4-dihydroxy-3-(3-methylbut-2-en-1-yl)phenyl]-3-(4-hydroxyphenyl)prop-2-en-1-one (substrate: LRLRGG 7-amido-4-methylcoumarin, pH 6.8, 37°C); Severe acute respiratory syndrome-related coronavirus [Park 2016]
- 0.013 mM for amentoflavone (pH 8, 37°C); Severe acute respiratory syndrome coronavirus 2 [Li 2021]
- 0.013 mM for amentoflavone (pH 8.0, 37°C); Severe acute respiratory syndrome coronavirus 2 [Li 2021]
- 0.0131 mM for (2E)-1-[2-hydroxy-3-(2-hydroxy-3-methylbut-3-en-1-yl)-4-methoxyphenyl]-3-(4-hydroxyphenyl)prop-2-en-1-one (deubiquitination activity, pH 6.8, 37°C); Severe acute respiratory syndrome-related coronavirus [Park 2016]
- 0.0132 mM for aloin A (25°C, pH not specified in the publication); Severe acute respiratory syndrome coronavirus 2 [Lewis 2022]
- 0.0135 mM for 3-methoxy-N-[(1R)-1-(naphthalen-2-yl)ethyl]benzamide (pH 7.5, temperature not specified in the publication); severe acute respiratory syndrome coronavirus [Ghosh 2009]
- 0.0142 mM for Disulfiram (pH 6.5, 30°C, wild-type enzyme); Severe acute respiratory syndrome-related coronavirus [Lin 2018]
- 0.0145 mM for 2-chloro-N-[(1R)-1-(naphthalen-2-yl)ethyl]benzamide (pH not specified in the publication, temperature not specified in the publication); severe acute respiratory syndrome coronavirus [Ratia 2008]
- 0.0148 mM for 3-methyl-N-[(1R)-1-(naphthalen-2-yl)ethyl]benzamide (pH 7.5, temperature not specified in the publication); severe acute respiratory syndrome coronavirus [Ghosh 2009]
- 0.0153 mM for tanshinone IIA (pH 7.5, 30°C); Severe acute respiratory syndrome coronavirus 2 [Ma 2022]
- 0.0154 mM for (2E)-1-[2-hydroxy-4-methoxy-3-(3-methylbut-2-en-1-yl)phenyl]-3-(4-hydroxyphenyl)prop-2-en-1-one (deubiquitination activity, pH 6.8, 37°C); Severe acute respiratory syndrome-related coronavirus [Park 2016]
- 0.016 mM for (2E)-1-[2,4-dihydroxy-3-(3-methylbut-2-en-1-yl)phenyl]-3-(4-hydroxyphenyl)prop-2-en-1-one (deubiquitination activity, pH 6.8, 37°C); Severe acute respiratory syndrome-related coronavirus [Park 2016]
- 0.0161 mM for aloin B (25°C, pH not specified in the publication); Severe acute respiratory syndrome coronavirus 2 [Lewis 2022]
- 0.0164 mM for 5-amino-2-methyl-N-[(1R)-1-(naphthalen-1-yl)ethyl]benzamide pepide conjugate EC-M (pH 7.4, 37°C); severe acute respiratory syndrome coronavirus [Liu 2022]
- 0.0168 mM for 5-(butylcarbamoylamino)-2-methyl-N-[(1R)-1-naphthalen-1-ylethyl]benzamide (pH 7.3, 25°C); Severe acute respiratory syndrome coronavirus 2 [Osipiuk 2021]
- 0.0174 mM for (2E)-1-[2,4-dihydroxy-3-[(2E)-6-hydroxy-3,7-dimethylocta-2,7-dien-1-yl]phenyl]-3-(4-hydroxyphenyl)prop-2-en-1-one (deubiquitination activity, pH 6.8, 37°C); Severe acute respiratory syndrome-related coronavirus [Park 2016]
- 0.0181 mM for Disulfiram (pH 6.5, 30°C, with 0.004 mM N-ethylmaleimide, wild-type enzyme); Severe acute respiratory syndrome-related coronavirus [Lin 2018]
- 0.0186 mM for tanshinone I (pH 7.5, 30°C); Severe acute respiratory syndrome coronavirus 2 [Ma 2022]
- 0.0193 mM for (2E)-1-[2-hydroxy-3-(2-hydroxy-3-methylbut-3-en-1-yl)-4-methoxyphenyl]-3-(4-hydroxyphenyl)prop-2-en-1-one (substrate: LRLRGG 7-amido-4-methylcoumarin, pH 6.8, 37°C); Severe acute respiratory syndrome-related coronavirus [Park 2016]
- 0.0202 mM for YM155 (pH 7.5, 30°C); Severe acute respiratory syndrome coronavirus 2 [Ma 2022]
- 0.0211 mM for (2E)-1-[3-[(2E)-6,6-dimethoxy-3-methylhex-2-en-1-yl]-2,4-dihydroxyphenyl]-3-(4-hydroxyphenyl)prop-2-en-1-one (substrate: LRLRGG 7-amido-4-methylcoumarin, pH 6.8, 37°C); Severe acute respiratory syndrome-related coronavirus [Park 2016]
- 0.0218 mM for Disulfiram (pH 6.5, 30°C, with 0.015 mM 6-thioguanine, wild-type enzyme); Severe acute respiratory syndrome-related coronavirus [Lin 2018]
- 0.0228 mM for 4'-O-methylochnaflavone (pH 8, 37°C); Severe acute respiratory syndrome coronavirus 2 [Li 2021]
- 0.0228 mM for 4'-O-methylochnaflavone (pH 8.0, 37°C); Severe acute respiratory syndrome coronavirus 2 [Li 2021]
- 0.0235 mM for 2-methyl-N-[1-(2-naphthyl)ethyl]-benzamide (pH 7.4, 37°C); Severe acute respiratory syndrome coronavirus 2 [Freitas 2020]
- 0.026 mM for (2E)-1-[2-hydroxy-4-methoxy-3-(3-methylbut-2-en-1-yl)phenyl]-3-(4-hydroxyphenyl)prop-2-en-1-one (substrate: LRLRGG 7-amido-4-methylcoumarin, pH 6.8, 37°C); Severe acute respiratory syndrome-related coronavirus [Park 2016]
- 0.0263 mM for cryptomerin (pH 8, 37°C); Severe acute respiratory syndrome coronavirus 2 [Li 2021]
- 0.0263 mM for cryptomerin B (pH 8.0, 37°C); Severe acute respiratory syndrome coronavirus 2 [Li 2021]
- 0.0278 mM for psoralidin (pH 8, 37°C); Severe acute respiratory syndrome coronavirus 2 [Li 2021]
- 0.0278 mM for psoralidin (pH 8.0, 37°C); Severe acute respiratory syndrome coronavirus 2 [Li 2021]
- 0.0291 mM for 4-methyl-N-[(1R)-1-(naphthalen-2-yl)ethyl]benzamide (pH 7.5, temperature not specified in the publication); severe acute respiratory syndrome coronavirus [Ghosh 2009]
- 0.0298 mM for ginkgetin (pH 8, 37°C); Severe acute respiratory syndrome coronavirus 2 [Li 2021]
- 0.0298 mM for ginkgetin (pH 8.0, 37°C); Severe acute respiratory syndrome coronavirus 2 [Li 2021]
- 0.0302 mM for (2E)-1-[3-[(2E)-6,6-dimethoxy-3-methylhex-2-en-1-yl]-2,4-dihydroxyphenyl]-3-(4-hydroxyphenyl)prop-2-en-1-one (deubiquitination activity, pH 6.8, 37°C); Severe acute respiratory syndrome-related coronavirus [Park 2016]
- 0.0312 mM for isoginkgetin (pH 8, 37°C); Severe acute respiratory syndrome coronavirus 2 [Li 2021]
- 0.0312 mM for isoginkgetin (pH 8.0, 37°C); Severe acute respiratory syndrome coronavirus 2 [Li 2021]
- 0.033 mM for dihydrotanshinone I (pH 7.5, 30°C); Severe acute respiratory syndrome coronavirus 2 [Ma 2022]
- 0.0348 mM for sciadopitysin (pH 8, 37°C); Severe acute respiratory syndrome coronavirus 2 [Li 2021]
- 0.0348 mM for sciadopitysin (pH 8.0, 37°C); Severe acute respiratory syndrome coronavirus 2 [Li 2021]
- 0.035 mM for N-[3-(diethylamino)propyl]-7-oxo-7H-dibenzo[de,g]quinoline-4-carboxamide (pH 8.5, 37°C); Severe acute respiratory syndrome coronavirus 2 [Cho 2021]
- 0.0364 mM for morelloflavone (pH 8, 37°C); Severe acute respiratory syndrome coronavirus 2 [Li 2021]
- 0.0364 mM for morelloflavone (pH 8.0, 37°C); Severe acute respiratory syndrome coronavirus 2 [Li 2021]
- 0.043 mM for 3-amino-N-(naphthalene-1-yl)-5-(trifluoromethyl)benzamide (pH 7.3, 25°C); Severe acute respiratory syndrome coronavirus 2 [Osipiuk 2021]
- 0.0432 mM for podocarpusflavone (pH 8, 37°C); Severe acute respiratory syndrome coronavirus 2 [Li 2021]
- 0.0432 mM for podocarpusflavone A (pH 8.0, 37°C); Severe acute respiratory syndrome coronavirus 2 [Li 2021]
- 0.0441 mM for (2E)-1-[2-hydroxy-3-[(2E)-6-hydroxy-3,7-dimethylocta-2,7-dien-1-yl]-4-methoxyphenyl]-3-(4-hydroxyphenyl)prop-2-en-1-one (deubiquitination activity, pH 6.8, 37°C); Severe acute respiratory syndrome-related coronavirus [Park 2016]
- 0.0464 mM for (2E)-1-[2-hydroxy-3-[(2E)-6-hydroxy-3,7-dimethylocta-2,7-dien-1-yl]-4-methoxyphenyl]-3-(4-hydroxyphenyl)prop-2-en-1-one (substrate: LRLRGG 7-amido-4-methylcoumarin, pH 6.8, 37°C); Severe acute respiratory syndrome-related coronavirus [Park 2016]
- 0.0524 mM for cryptotanshinone (pH 7.5, 30°C); Severe acute respiratory syndrome coronavirus 2 [Ma 2022]
- 0.0592 mM for 8-hydroxy-3-methyl-1-oxo-3,4-dihydro-1H-2-benzopyran-7-carboxylic acid (pH 7.5, temperature not specified in the publication); severe acute respiratory syndrome coronavirus [Ghosh 2010]
- 0.0627 mM for Disulfiram (pH 6.5, 30°C, mutant enzyme C271A); Severe acute respiratory syndrome-related coronavirus [Lin 2018]
- 0.064 mM for 5-acrylamide-2-methyl-N-[(1R)-1-naphthalen-1-ylethyl]benzamide (pH 7.3, 25°C); Severe acute respiratory syndrome coronavirus 2 [Osipiuk 2021]
- 0.0757 mM for apigenin (pH 8, 37°C); Severe acute respiratory syndrome coronavirus 2 [Li 2021]
- 0.0757 mM for apigenin (pH 8.0, 37°C); Severe acute respiratory syndrome coronavirus 2 [Li 2021]
- 0.0912 mM for acacetin (pH 8, 37°C); Severe acute respiratory syndrome coronavirus 2 [Li 2021]
- 0.0912 mM for acacetin (pH 8.0, 37°C); Severe acute respiratory syndrome coronavirus 2 [Li 2021]
- 0.1007 mM for N-(4-methoxybenzyl)-1-(1-naphthylmethyl)-4-piperidinecarboxamide (pH 7.4, 37°C); Severe acute respiratory syndrome coronavirus 2 [Freitas 2020]
- 0.137 mM for Disulfiram (pH 6.5, 30°C, with 0.01 mM 6-thioguanine and 0.1 mycophenolic acid, wild-type enzyme); Middle East respiratory syndrome-related coronavirus [Lin 2018]
- 0.145 mM for Disulfiram (pH 6.5, 30°C, with 0.015 mM 6-thioguanine, wild-type enzyme); Middle East respiratory syndrome-related coronavirus [Lin 2018]
- 0.217 mM for Disulfiram (pH 6.5, 30°C, with 0.15 mycophenolic acid, wild-type enzyme); Middle East respiratory syndrome-related coronavirus [Lin 2018]
- 0.227 mM for Disulfiram (pH 6.5, 30°C, wild-type enzyme); Middle East respiratory syndrome-related coronavirus [Lin 2018]

References:
[Freitas 2020] Freitas, B.T.; Durie, I.A.; Murray, J.; Longo, J.E.; Miller, H.C.; Crich, D.; Hogan, R.J.; Tripp, R.A.; Pegan, S.D. Characterization and noncovalent inhibition of the deubiquitinase and deISGylase activity of SARS-CoV-2 papain-like protease (2020), ACS Infect. Dis., 6, 2099-2109 .
[Lin 2018] Lin, M.H.; Moses, D.C.; Hsieh, C.H.; Cheng, S.C.; Chen, Y.H.; Sun, C.Y.; Chou, C.Y. Disulfiram can inhibit MERS and SARS coronavirus papain-like proteases via different modes (2018), Antiviral Res., 150, 155-163 .
[Park 2016] Park, J.; Ko, J.; Kim, D.; Kim, Y.; Kwon, H.; Jeong, H.; Kim, C.; Park, K.; Lee, W.; Ryu, Y. Chalcones isolated from Angelica keiskei inhibit cysteine proteases of SARS-CoV (2016), J. Enzyme Inhib. Med. Chem., 31, 23-30 .
[Shan 2021] Shan, H.; Liu, J.; Shen, J.; Dai, J.; Xu, G.; Lu, K.; Han, C.; Wang, Y.; Xu, X.; Tong, Y.; Xiang, H.; Ai, Z.; Zhuang, G.; Hu, J.; Zhang, Z.; Li, Y.; Pan, L.; Tan, L. Development of potent and selective inhibitors targeting the papain-like protease of SARS-CoV-2 (2021), Cell Chem. Biol., 28, 855-865.e9 .
[Welker 2021] Welker, A.; Kersten, C.; Müller, C.; Madhugiri, R.; Zimmer, C.; Müller, P.; Zimmermann, R.; Hammerschmidt, S.; Maus, H.; Ziebuhr, J.; Sotriffer, C.; Schirmeister, T. Structure-activity relationships of benzamides and isoindolines designed as SARS-CoV protease inhibitors effective against SARS-CoV-2 (2021), ChemMedChem, 16, 340-354 .
[Cho 2021] Cho, C.C.; Li, S.G.; Lalonde, T.J.; Yang, K.S.; Yu, G.; Qiao, Y.; Xu, S.; Ray Liu, W. Drug repurposing for the SARS-CoV-2 papain-like protease (2021), ChemMedChem, 17, e202100455 .
[Xu 2021] Xu, Y.; Chen, K.; Pan, J.; Lei, Y.; Zhang, D.; Fang, L.; Tang, J.; Chen, X.; Ma, Y.; Zheng, Y.; Zhang, B.; Zhou, Y.; Zhan, J.; Xu, W. Repurposing clinically approved drugs for COVID-19 treatment targeting SARS-CoV-2 papain-like protease (2021), Int. J. Biol. Macromol., 188, 137-146 .
[Osipiuk 2021] Osipiuk, J.; Azizi, S.A.; Dvorkin, S.; Endres, M.; Jedrzejczak, R.; Jones, K.A.; Kang, S.; Kathayat, R.S.; Kim, Y.; Lisnyak, V.G.; Maki, S.L.; Nicolaescu, V.; Taylor, C.A.; Tesar, C.; Zhang, Y.A.; Zhou, Z.; Randall, G.; Michalska, K.; Snyder, S.A.; Dickinson, B.C.; Joachimiak, A. Structure of papain-like protease from SARS-CoV-2 and its complexes with non-covalent inhibitors (2021), Nat. Commun., 12, 743 .
[Li 2021] Li, L.; Ma, L.; Hu, Y.; Li, X.; Yu, M.; Shang, H.; Zou, Z. Natural biflavones are potent inhibitors against SARS-CoV-2 papain-like protease (2021), Phytochemistry, 193, 112984 .
[Zhao 2021] Zhao, Y.; Du, X.; Duan, Y.; Pan, X.; Sun, Y.; You, T.; Han, L.; Jin, Z.; Shang, W.; Yu, J.; Guo, H.; Liu, Q.; Wu, Y.; Peng, C.; Wang, J.; Zhu, C.; Yang, X.; Yang, K.; Lei, Y.; Guddat, L.W.; Xu, W.; Xiao, G.; Sun, L.; Zhang, L.; Rao, Z.; Yang, H. High-throughput screening identifies established drugs as SARS-CoV-2 PLpro inhibitors (2021), Protein Cell, 12, 877-888 .
[Ma 2022] Ma, C.; Wang, J. Validation and invalidation of SARS-CoV-2 papain-like protease inhibitors (2022), ACS Pharmacol. Transl. Sci., 5, 102-109 .
[Tian 2022] Tian, X.; Zhao, Q.; Chen, X.; Peng, Z.; Tan, X.; Wang, Q.; Chen, L.; Yang, Y. Discovery of novel and highly potent inhibitors of SARS CoV-2 papain-like protease through structure-based pharmacophore modeling, virtual screening, molecular docking, molecular dynamics simulations, and biological evaluation (2022), Front. Pharmacol., 13, 817715 .
[Ghosh 2009] Ghosh, Ak.; Takayama, J.; Aubin, Y.; Ratia, K.; Chaudhuri, R.; Baez, Y.; Sleeman, K.; Coughlin, M.; Nichols, D.B.; Mulhearn, D.C.; Prabhakar, B.S.; Baker, S.C.; Johnson, M.E.; Mesecar, A.D. Structure-based design, synthesis, and biological evaluation of a series of novel and reversible inhibitors for the severe acute respiratory syndrome-coronavirus papain-like protease (2009), J. Med. Chem., 52, 5228-5240 .
[Ghosh 2010] Ghosh, A.K.; Takayama, J.; Rao, K.V.; Ratia, K.; Chaudhuri, R.; Mulhearn, D.C.; Lee, H.; Nichols, D.B.; Baliji, S.; Baker, S.C.; Johnson, M.E.; Mesecar, A.D. Severe acute respiratory syndrome coronavirus papain-like novel protease inhibitors design, synthesis, protein-ligand X-ray structure and biological evaluation (2010), J. Med. Chem., 53, 4968-4979 .
[Baez-Santos 2014] Baez-Santos, Y.M.; Barraza, S.J.; Wilson, M.W.; Agius, M.P.; Mielech, A.M.; Davis, N.M.; Baker, S.C.; Larsen, S.D.; Mesecar, A.D. X-ray structural and biological evaluation of a series of potent and highly selective inhibitors of human coronavirus papain-like proteases (2014), J. Med. Chem., 57, 2393-412 .
[Liu 2022] Liu, N.; Zhang, Y.; Lei, Y.; Wang, R.; Zhan, M.; Liu, J.; An, Y.; Zhou, Y.; Zhan, J.; Yin, F.; Li, Z. Design and evaluation of a novel peptide-drug conjugate covalently targeting SARS-CoV-2 papain-like protease (2022), J. Med. Chem., 65, 876-884 .
[Ratia 2008] Ratia, K.; Pegan, S.; Takayama, J.; Sleeman, K.; Coughlin, M.; Baliji, S.; Chaudhuri, R.; Fu, W.; Prabhakar, B.S.; Johnson, M.E.; Baker, S.C.; Ghosh, A.K.; Mesecar, A.D. A noncovalent class of papain-like protease/deubiquitinase inhibitors blocks SARS virus replication (2008), Proc. Natl. Acad. Sci. USA, 105, 16119-16124.
[Lewis 2022] Lewis, D.S.M.; Ho, J.; Wills, S.; Kawall, A.; Sharma, A.; Chavada, K.; Ebert, M.C.C.J.C.; Evoli, S.; Singh, A.; Rayalam, S.; Mody, V.; Taval, S. Aloin isoforms (A and B) selectively inhibits proteolytic and deubiquitinating activity of papain like protease (PLpro) of SARS-CoV-2 in vitro (2022), Sci. Rep., 12, 2145 .